Relations between molecules in a Homo sapiens pathway from INOH.
The pairs below are inferred automatically from reactions and complexes. Any citations are for those, not for the pair itself. Where INOH names a whole class, such as kinases, every member is listed, tested or not.

Each of L-1-Pyrroline-3-hydroxy-5-carboxylic acid, trans-4-hydroxy-L-proline is consumed under control of PYCR1, PYCR3.
L-1-Pyrroline-3-hydroxy-5-carboxylic acid is used to produce trans-4-hydroxy-L-proline.
trans-4-hydroxy-L-proline is used to produce L-1-Pyrroline-3-hydroxy-5-carboxylic acid.
Each of PYCR1, PYCR3 controls production of L-1-Pyrroline-3-hydroxy-5-carboxylic acid, trans-4-hydroxy-L-proline.

Genes (2): PYCR1, PYCR3
Small molecules (2): L-1-Pyrroline-3-hydroxy-5-carboxylic acid; trans-4-hydroxy-L-proline

Pathway: NADH + L-1-Pyrroline-3-hydroxy-5-carboxylic acid = NAD+ + trans-4-Hydroxy-L-proline ( Arginine and Proline metabolism )